medium-chain acyl-CoA ligase, mitochondrial
KEGG ortholog K23617
Symbol: ACSF2
EC: 6.2.1.2

Functional classification
* KEGG Orthology (KO) > Brite Hierarchies > Protein families: metabolism > Lipid biosynthesis proteins
* Enzymes > 6. Ligases > 6.2  Forming carbon-sulfur bonds > 6.2.1  Acid-thiol ligases > 6.2.1.2  medium-chain acyl-CoA ligase
* Lipid biosynthesis proteins > Acyl-CoA ligase > Short/medium chain acyl-CoA ligase

Genes in model organisms
* Homo sapiens (human): ACSF2
* Mus musculus (house mouse): Acsf2
* Drosophila melanogaster (fruit fly): Acsf2
* Rattus norvegicus (rat): Acsf2
* Danio rerio (zebrafish): acsf2

Cross-references
* GO: 0047760

References
* Watkins PA et al. Evidence for 26 distinct acyl-coenzyme A synthetase genes in the human genome. J Lipid Res 48:2736-50 (2007) doi:10.1194/jlr.M700378-JLR200
* Perera RJ et al. Identification of novel PPARgamma target genes in primary human adipocytes. Gene 369:90-9 (2006) doi:10.1016/j.gene.2005.10.021
